Eicosanoids
Mus musculus, Comparative Toxicogenomics Database, MeSH D015777

Interactions in context:
- AHR protein affects the reaction [Tetrachlorodibenzodioxin results in increased abundance of Eicosanoids] (PMID 22230337)
- EPHX2 gene mutant form results in decreased metabolism of Eicosanoids (PMID 21832210)
- [U 0126 results in decreased phosphorylation of MAPK1 protein] inhibits the reaction [Pam(3)CSK(4) peptide results in increased metabolism of Eicosanoids] (PMID 17369491)
- [U 0126 results in decreased phosphorylation of MAPK3 protein] inhibits the reaction [Pam(3)CSK(4) peptide results in increased metabolism of Eicosanoids] (PMID 17369491)
- MYD88 protein promotes the reaction [Pam(3)CSK(4) peptide results in increased metabolism of Eicosanoids] (PMID 17369491)
- PLA2G4A protein promotes the reaction [Pam(3)CSK(4) peptide results in increased metabolism of Eicosanoids] (PMID 17369491)
- PLA2G5 protein promotes the reaction [Pam(3)CSK(4) peptide results in increased metabolism of Eicosanoids] (PMID 17369491)
- PLA2G5 protein promotes the reaction [Peptidoglycan results in increased metabolism of Eicosanoids] (PMID 17369491)
- TLR2 protein promotes the reaction [Pam(3)CSK(4) peptide results in increased metabolism of Eicosanoids] (PMID 17369491)
- TLR2 protein promotes the reaction [Peptidoglycan results in increased metabolism of Eicosanoids] (PMID 17369491)
